Fgl1 (MGI:MGI:102795)
Organism: Mus musculus
Type: Gene Ontology causal activity model

Annotated activities:
- Fgl1 acts causally upstream of or within adipose tissue development [mutant phenotype: PMID 23483972]
- Fgl1 acts causally upstream of or within regulation of glucose metabolic process [mutant phenotype: PMID 23483972]
- Fgl1 acts causally upstream of or within cholesterol metabolic process [mutant phenotype: PMID 23483972]